Organism: Bacillus subtilis 168
Source: SubtiWiki

Genes in order:
1. cgeC (BSU_19770): unknown
2. cgeD (BSU_19760): unknown
3. cgeE (BSU_19750): unknown

Activated by: gerE
Sigma factor: sigD, sigK

Operon: cgeC to cgeE operon
